RHEA:12993: cyclohex-1-ene-1-carbonyl-CoA dehydrogenase

Enzyme classification: EC 1.3.8.10, cyclohex-1-ene-1-carbonyl-CoA dehydrogenase
Equation: cyclohex-1-ene-1-carbonyl-CoA + oxidized [electron-transfer flavoprotein] + H(+) = cyclohexa-1,5-diene-1-carbonyl-CoA + reduced [electron-transfer flavoprotein]
Participants:
- cyclohex-1-ene-1-carbonyl-CoA [cyclohex-1-ene-1-carbonyl-CoA(4−)]: CHEBI:76270; formula C28H40N7O17P3S, charge -4; SMILES CC(C)(COP(=O)([O-])OP(=O)([O-])OC[C@H]1O[C@@H](n2cnc3c(N)ncnc32)[C@H](O)[C@@H]1OP(=O)([O-])[O-])[C@@H](O)C(=O)NCCC(=O)NCCSC(=O)C1=CCCCC1
- oxidized [electron-transfer flavoprotein]: GENERIC:10685; reactive part FAD (CHEBI:57692)
- H(+) [hydron]: CHEBI:15378; formula H, charge 1; SMILES [H+]
- cyclohexa-1,5-diene-1-carbonyl-CoA [cyclohexa-1,5-diene-1-carbonyl-CoA(4−)]: CHEBI:57374; formula C28H38N7O17P3S, charge -4; SMILES CC(C)(COP(=O)([O-])OP(=O)([O-])OC[C@H]1O[C@@H](n2cnc3c(N)ncnc32)[C@H](O)[C@@H]1OP(=O)([O-])[O-])[C@@H](O)C(=O)NCCC(=O)NCCSC(=O)C1=CCCC=C1
- reduced [electron-transfer flavoprotein]: GENERIC:10686; reactive part FADH2 (CHEBI:58307)
Reaction SMILES (left to right): CC(C)(COP(=O)([O-])OP(=O)([O-])OC[C@H]1O[C@@H](N2C=NC3=C2N=CN=C3N)[C@H](O)[C@@H]1OP(=O)([O-])[O-])[C@@H](O)C(=O)NCCC(=O)NCCSC(=O)C1=CCCCC1.CC1=CC2=C(C=C1C)N(C[C@H](O)[C@H](O)[C@H](O)COP(=O)([O-])OP(=O)([O-])OC[C@H]1O[C@@H](N3C=NC4=C3N=CN=C4N)[C@H](O)[C@@H]1O)C1=NC(=O)[N-]C(=O)C1=N2.[H+]>>CC(C)(COP(=O)([O-])OP(=O)([O-])OC[C@H]1O[C@@H](N2C=NC3=C2N=CN=C3N)[C@H](O)[C@@H]1OP(=O)([O-])[O-])[C@@H](O)C(=O)NCCC(=O)NCCSC(=O)C1=CCCC=C1.CC1=CC2=C(C=C1C)N(C[C@H](O)[C@H](O)[C@H](O)COP(=O)([O-])OP(=O)([O-])OC[C@H]1O[C@@H](N3C=NC4=C3N=CN=C4N)[C@H](O)[C@@H]1O)C1=C(N2)C(=O)NC(=O)N1
Status: approved, chemically balanced.
Cross-references: KEGG R09252; MetaCyc R265-RXN

Enzymes curated in Swiss-Prot (2 proteins, 2 organisms):
- Geobacter metallireducens (strain ATCC 53774 / DSM 7210 / GS-15): Gmet_3306, Cyclohex-1-ene-1-carbonyl-CoA dehydrogenase (Q39QF5; physiological direction left-to-right; experimental; PMID:25112478, PMID:34555236)
- Syntrophus aciditrophicus (strain SB): SYNAS_02220, Cyclohex-1-ene-1-carbonyl-CoA dehydrogenase (Q2LQN9; experimental; PMID:23667239)

Literature: PMID:23667239
